Glycerophospholipid metabolism in Enterobacter sp. (strain 638)

Class: Membrane lipid metabolism

Member: Glycerol-3-phosphate dehydrogenase [NAD(P)+], gene gpsA (Ent638_0127), UniProt A4W537, EC 1.1.1.94
  dihydroxyacetone phosphate + NADH + H(+) => sn-glycerol 3-phosphate + NAD(+) [RHEA:11092]
  dihydroxyacetone phosphate + NADPH + H(+) => sn-glycerol 3-phosphate + NADP(+) [RHEA:11096]
  Location: Cytoplasm
  Function: Catalyzes the reduction of the glycolytic intermediate dihydroxyacetone phosphate (DHAP) to sn-glycerol 3-phosphate (G3P), the key precursor for phospholipid synthesis.
  Evidence for the pathway: by sequence model
